Dok3: innate immunity interactions
Curated in InnateDB. Organism: Mus musculus.

Dok3 physically associates with Btk (physical association). coimmunoprecipitation, epithelial cell, embryonic kidney cell line, PMID 24929003
Dok3 physically associates with Tbk1 (physical association). coimmunoprecipitation, macrophage, bone marrow, PMID 24929003
Dok3 physically associates with Traf3 (physical association). coimmunoprecipitation, macrophage, bone marrow, PMID 24929003